Pathway: L-threonine biosynthesis
Organism: Burkholderia vietnamiensis (strain G4 / LMG 22486) (Burkholderia cepacia (strain R1808))

Class: Amino-acid biosynthesis

Sub-pathway: L-threonine from L-aspartate
Step 4 of 5: Homoserine kinase, gene thrB (Bcep1808_4243), UniProt A4JLS0, EC 2.7.1.39
  L-homoserine + ATP = O-phospho-L-homoserine + ADP + H(+) [RHEA:13985]
  Evidence for the pathway: by sequence model
